MNXR194429: reaction in the MetaNetX namespace

Reaction: GMP (MNXM1101285) [side 1] + NAD(+) (MNXM8) [side 2] = GMP (MNXM1101285) [side 2] + NAD(+) (MNXM8) [side 1]
Mass and charge balanced. Transport between compartments.

The same reaction in each source database:
- Rhea 65420: GMP(in) + NAD(+)(out) = GMP(out) + NAD(+)(in)
